Ligand: (±)-Equol
Type: natural product

Targets:
TAS2R14 [TAS2R14] (agonist; pEC50 4.3; human; PMID 21942422)
TAS2R39 [TAS2R39] (agonist; pEC50 4.2; human; PMID 21942422)